Regulon: Cobalamin regulon
Organism: Clostridium beijerincki NCIMB 8052
Source: RegPrecise 3
Regulator type: RNA regulatory element
Size: 9 genes in 1 operons
Method: comparative genomics reconstruction; positions are relative to the first gene's start codon
Biological process: Cobalamin biosynthesis
Effector: Adenosylcobalamin
Regulator family: RF00174
Regulog: Cobalamin - Clostridiaceae

Regulated operons:
Operon cbiK-cbiA-cbiC-cbiD-cbiE-cbiT-cbiL-cbiF-cbiG
  Element: ATAAGAAATGATTTT... at -449 (score 79.3)
  cbiK (Cbei_2309): Sirohydrochlorin cobaltochelatase CbiK (EC 4.99.1.3)
  cbiA (Cbei_2310): Cobyrinic acid A,C-diamide synthase
  cbiC (Cbei_2311): Cobalt-precorrin-8x methylmutase (EC 5.4.1.2)
  cbiD (Cbei_2312): Cobalt-precorrin-6 synthase, anaerobic
  cbiE (Cbei_2313): Cobalt-precorrin-6y C5-methyltransferase (EC 2.1.1.-)
  cbiT (Cbei_2314): Cobalt-precorrin-6y C15-methyltransferase [decarboxylating] (EC 2.1.1.-)
  cbiL (Cbei_2315): Cobalt-precorrin-2 C20-methyltransferase (EC 2.1.1.130)
  cbiF (Cbei_2316): Cobalt-precorrin-4 C11-methyltransferase (EC 2.1.1.133)
  cbiG (Cbei_2317): Cobalamin biosynthesis protein CbiG
